MNXR182472: alcohol oxidase

Reaction: tetratriacontan-1-ol (MNXM33013) + O2 (MNXM735438) = H2O2 (MNXM732620) + tetratriacontanal (MNXM84048)
Mass and charge balanced.
Compounds:
- tetratriacontan-1-ol (MNXM33013; chebi:77415), C34H70O, charge 0, SMILES CCCCCCCCCCCCCCCCCCCCCCCCCCCCCCCCCCO
- O2 (MNXM735438; chebi:15379), O2, charge 0, SMILES O=O
- H2O2 (MNXM732620; chebi:16240), H2O2, charge 0, SMILES [H]OO[H]
- tetratriacontanal (MNXM84048; metacycM:CPD-7887), C34H68O, charge 0, SMILES CCCCCCCCCCCCCCCCCCCCCCCCCCCCCCCCCC=O

The same reaction in each source database:
- ModelSEED rxn37774 (alcohol oxidase; ALCOHOL-OXIDASE-RXN.c.metaexp.CPD-7876_CPD-7887; alcohol:oxygen oxidoreductase; ethanol oxidase): O2 + 1-tetratriacontanol = H2O2 + tetratriacontanal
